Pathway figure: Graphical illustration of the hotspots of the FA non-responder group
Paper: Examination of Genetic and Epigenetic Characteristics of Patients with Hyperhomocysteinemia Following High-Dose Folic Acid Consumption. Barbara K. Bartak, et al. Nutrients. 2025 Jul;17(13). PMC12251037, F7
Text mining of the figure suggests these Homo sapiens genes: DNMT3A, TYMS, ATIC, PLD1, GLDC, MTHFD1L, PRMT3, HIF3A, CHAT

Caption: Graphical illustration of the hotspots of the FA non-responder group. The mutations occurring in at least 50% of the non-responder group can be seen in the figure. The main components of folic acid-related pathways are represented by central nodes, which correspond to pathways like transferring one-carbon groups, folate cycle, folate biosynthesis, methionine cycle, cysteine and methionine metabolism, and glycine, serine, and threonine metabolism. The surrounding nodes stand for the pathway-related gene-mutation pairs. In four cases, the central and surrounding nodes are connected by a red dashed line. These highlighted parts represent those pathway-related group-specific mutations that occur in at least 70% of FA non-responder patients, and were found in less than 50% of FA responders
